Transport systems of one family in the Transporter Classification Database (Pore-Forming Toxins (Proteins and Peptides)).

Insecticidal toxin complex (TC) component, TcaA (1095 aas) (may mediate toxin-C internalization)(Landsberg et al., 2011). The TcdA1 prepore assembles as a pentamer forming an α-helical, vuvuzela-shaped channel less than 1.5 nanometres in diameter surrounded by a large outer shell (Gatsogiannis et al. 2013). Membrane insertion is triggered not only at low pH as expected, but also at high pH, explaining Tc action directly through the midgut of insects. Comparisons with structures of the TcdA1 pore inserted into a membrane and in complex with TcdB2 and TccC3 reveal large conformational changes during membrane insertion, suggesting a novel syringe-like mechanism of protein translocation (Gatsogiannis et al. 2013). P. luminescens is a nematode symbiont and an insect pathogen. The toxin, TcC, of the tripartite toxin complex, is an ADP ribosyl transferase causing actin clustering, defects in phagocytosis and cell dealth.
  Example: TcaA of Photorhabdus luminescens (Q66PW7) [Bacteria]
  Substrates: toxin
  Protein: Q66PW7 - TcaA - Photorhabdus luminescens subsp. luminescens

Insecticidal toxin complex (TC) component, XptA1 or TccA (1156 aas) (may mediate toxin-C internalization) (Landsberg et al., 2011).
  Example: XptA1 of Xenorhabdus nematophila (D3VHH3) [Bacteria]
  Substrates: toxin
  Protein: D3VHH3 - A component of insecticidal toxin complex (Tc) - Xenorhabdus nematophila (strain ATCC 19061 / DSM 3370 / LMG 1036 / NCIB 9965 / AN6)

Insecticidal toxin complex (TC) component, Yen-Tc (may mediate toxin-C internalization) (Landsberg et al., 2011).
  Example: Yen-Tc of Yersinia enterocolitica (Q693A5) [Bacteria]
  Substrates: toxin
  Protein: Q693A5 - Putative insecticidal toxin complex protein - Yersinia enterocolitica
  PMIDs: 16177365

The trimeric Tc toxin complex consisting of three subunits, TcdA, TcdB and TccC (TcA, B and C, respectively) of 2525, 1476 and 1043 aas, respectively. Several 3-d structures and their modes of action and secretion have been described (see the family description) (Gatsogiannis et al. 2013; Yang and Waterfield 2013; Moriya et al. 2017). Clostridioides difficile toxins TcdA and TcdB are inhibited by the amiodarone derivative dronedarone (Matylitsky et al. 2024).
  Example: Tc toxin complex of Photorhabdus luminescens TcdA, 2525 aas TcdB, 1476 aas TccC, 1043 aas [γ-proteobacteria]
  Substrates: toxin
  Proteins: Q7N7Y9 - Insecticidal toxin complex protein TcdA1 - Photorhabdus luminescens subsp. laumondii (strain TT01); Q93EP6 - TcdB1 - Photorhabdus luminescens; Q7MZV7 - Insecticidal toxin complex protein TccC1 - Photorhabdus luminescens subsp. laumondii (strain DSM 15139 / CIP 105565 / TT01) - 9 TMS

Pore-forming component, SepA of the tripartite toxin, SepA (Q9F9Z3; 2376 aas)/SepB (Q9F9Z2; 1428 aas)/SepC (Q9F9Z0; 973 aas), that causes amber disease in the grass grub, Costelytra zealandica (Hurst et al. 2000).
  Example: SepA of Serratia entomophila [Proteobacteria]
  Substrates: toxin
  Protein: Q9F9Z3 - SepA - Serratia entomophila

The entry described above is The Import Subunit A of the Insecticidal Toxin Complex (ITC-A) Family (TC 1.C.107).